Pathway figure: Stage-specific palmitoylation sequentially regulates NLRP3 inflammasome assembly and GSDMD-mediated pyroptosis
Paper: Palmitoylation-dependent regulation of innate and adaptive immunity: molecular insights and translational opportunities. Binhui Zhou, et al. Cell Mol Biol Lett. 2026;31(NA). PMC13270668, F2
Possible Homo sapiens genes, matched automatically to the figure's text: TLR4, GSDMD, NLRP3, NEK7

Caption: Stage-specific palmitoylation sequentially regulates NLRP3 inflammasome assembly and GSDMD-mediated pyroptosis. In macrophages, LPS triggers NF-κB signaling to upregulate NLRP3 and DHHC5/9 expression, initiating a tightly regulated inflammasome assembly process. NLRP3 undergoes sequential palmitoylation by distinct DHHC enzymes: initial modification by DHHC1/3/5/7 drives its cytosolic-to-TGN translocation and oligomerization priming, while subsequent DHHC5/17-mediated palmitoylation stabilizes NLRP3 oligomers, enables NEK7 interaction, and facilitates inflammasome complex formation. This activation pathway is counterbalanced by DHHC12-dependent palmitoylation, which promotes NLRP3 degradation via CMA to prevent inflammatory overactivation. Concurrently during pyroptosis, DHHC5/7/9 palmitoylates GSDMD, inducing conformational changes that prime its pore-forming capacity and enhance caspase-1 cleavage efficiency. Caspase-1-processed GSDMD-NT fragments then oligomerize into stable plasma membrane pores and execute pyroptotic death
